Text mining of the figure suggests these Homo sapiens genes: CPT2, ACADL, ACADM, CAD, HADHA, ACADS, HADH

Caption: Pathophysiology of acute fatty liver of pregnancy. Impaired mitochondrial β-oxidation of fatty acids caused by enzyme deficiencies has been implicated in the pathogenesis of acute fatty liver of pregnancy. Homozygous fetal enzymatic deficiencies result in increased levels of free fatty acid metabolites that cross into the maternal circulation. Pregnant women who are heterozygous for fatty acid oxidation enzyme defects may be more susceptible to the increased metabolic demands of pregnancy and more susceptible to liver injury from lipotoxic metabolites, inflammatory pathway activation, reactive oxygen species, and apoptosis. The fetal fatty acid oxidation defects that have been associated with acute fatty liver of pregnancy are deficiencies in long-chain acyl-coenzyme A (CoA) dehydrogenases (LCHAD) and mitochondrial trifunctional protein (most common), as well as deficiencies in short-chain acyl-coenzyme A dehydrogenases (SCAD) and medium-chain acyl-coenzyme A dehydrogenases (MCAD)., CPT, carnitine palmitoyltransferase; LCAD, long-chain acyl-coenzyme A dehydrogenase; LKAT, long-chain 3-ketoacyl-coenzyme A thiolase; SCHAD, short-chain 3-hydroxyacyl-coenzyme A dehydrogenase; SKAT, short-chain 3-ketoacyl-coenzyme A thiolase. Figure adapted from Liu J, Ghaziani TT, Wolf JL: Acute fatty liver disease of pregnancy: Updates in pathogenesis, diagnosis, and management. Am J Gastroenterol 2017; 112:838–46 and Treem WR, Rinaldo P, Hale DE, Stanley CA, Millington DS, Hyams JS, Jackson S, Turnbull DM: Acute fatty liver of pregnancy and long-chain 3-hydroxyacyl-coenzyme A dehydrogenase deficiency. Hepatology 1994; 19:339–45.
Paper: Acute Fatty Liver of Pregnancy. Emily E. Naoum, et al. Anesthesiology. ;130(3):446-461. PMC7037575, F1
Pathway figure: Pathophysiology of acute fatty liver of pregnancy
